MNXR199224: ATP:[protein]-L-threonine O-phosphotransferase

Reaction: [Protein]-O-phospho-L-threonine (MNXM1562550) + ADP (MNXM40333) = H(+) (MNXM1) + ATP (MNXM3) + [Protein]-L-threonine (MNXM729163)
Mass and charge balanced.
Compounds:
- [Protein]-O-phospho-L-threonine (MNXM1562550; keggC:C22693), C5H9N2O6P*2, charge 0, SMILES [*]NC(=O)[C@@H](NC([*])=O)[C@@H](C)OP(=O)(O)O
- ADP (MNXM40333; chebi:456216), C10H12N5O10P2, charge -3, SMILES NC1=NC=NC2=C1N=CN2[C@@H]1O[C@H](COP(=O)([O-])OP(=O)([O-])[O-])[C@@H](O)[C@H]1O
- H(+) (MNXM1; mnx:PROTON), H, charge 1, SMILES [H+]
- ATP (MNXM3; chebi:30616), C10H12N5O13P3, charge -4, SMILES NC1=NC=NC2=C1N=CN2[C@@H]1O[C@H](COP(=O)([O-])OP(=O)([O-])OP(=O)([O-])[O-])[C@@H](O)[C@H]1O
- [Protein]-L-threonine (MNXM729163; keggC:C19803), C5H8N2O3*2, charge 0, SMILES [*]NC(=O)[C@@H](NC([*])=O)[C@@H](C)O
EC numbers: 2.7.11.35 (CRIK-subfamily protein kinase)

The same reaction in each source database:
- KEGG R13189 (ATP:[protein]-L-threonine O-phosphotransferase): ATP + [Protein]-L-threonine <=> ADP + [Protein]-O-phospho-L-threonine
